Reaction: 1,2-Diacyl-sn-glycerol(18:0/18:3(6Z,9Z,12Z)) (MNXM1091537) + ATP (MNXM3) = 1-octadecanoyl-2-6,9,12-octadecatrienoyl-sn-glycerol-3-phosphate (MNXM1093549) + ADP (MNXM40333)
Not balanced or not checked.
Compounds:
- 1,2-Diacyl-sn-glycerol(18:0/18:3(6Z,9Z,12Z)) (MNXM1091537; biggM:12dgr180183n6)
- ATP (MNXM3; chebi:30616), C10H12N5O13P3, charge -4, SMILES NC1=NC=NC2=C1N=CN2[C@@H]1O[C@H](COP(=O)([O-])OP(=O)([O-])OP(=O)([O-])[O-])[C@@H](O)[C@H]1O
- 1-octadecanoyl-2-6,9,12-octadecatrienoyl-sn-glycerol-3-phosphate (MNXM1093549; biggM:pa180183n6)
- ADP (MNXM40333; chebi:456216), C10H12N5O10P2, charge -3, SMILES NC1=NC=NC2=C1N=CN2[C@@H]1O[C@H](COP(=O)([O-])OP(=O)([O-])[O-])[C@@H](O)[C@H]1O

The same reaction in each source database:
- BiGG: ADP C10H12N5O10P2 + H+ + 1-octadecanoyl-2-6,9,12-octadecatrienoyl-sn-glycerol-3-phosphate = ATP C10H12N5O13P3 + 1,2-Diacyl-sn-glycerol(18:0/18:3(6Z,9Z,12Z))

Names: Diacylglycerol kinase(18:0/18:3(6Z,9Z,12Z))

Source identifiers: BiGG DAGK_STC_GLNA_c
MetaNetX MNXR155655
